MNXR131012: tannase

Reaction: methyl 3,4,5-trihydroxybenzoate (MNXM168340) + H2O (WATER) = H(+) (MNXM1) + 3,4,5-trihydroxybenzoate (MNXM670) + methanol (MNXM729799)
Mass and charge balanced.
EC numbers: 3.1.1.20 (tannase)

The same reaction in each source database:
- SABIO-RK 12021: H2O + Methyl gallate = Methanol + Gallate
